Target: CAMSAP2
Organism: Homo sapiens
Identifier: Q08AD1
Protein name: Calmodulin-regulated spectrin-associated protein 2

Regulation collected from pathway and interaction resources:
Signalling regulators without a cited paper, each acts on CAMSAP2: CHEK1 [HPRD, PhosphoSite, iPTMnet]
AR (Androgen receptor) regulates transcription of CAMSAP2 [HTRIdb; PMID 20610535]
E2F4 (Transcription factor E2F4) regulates transcription of CAMSAP2 [HTRIdb; PMID 17531812]
FOXP3 (Forkhead box protein P3) regulates transcription of CAMSAP2 [HTRIdb; PMID 20554955]
Phosphorylation at Ser453 by CHEK1 [HPRD, PhosphoSite]
Phosphorylation at Ser464 by CHEK1 [PhosphoSite]
Binding partners, no direction known: YWHAG [HINT, IntAct, SPIKE; PMID 17353931, 33961781, 35271311, 17145710]

Intercellular roles and location: intracellular